An Eggplant Recombinant Inbred Population Allows the Discovery of Metabolic QTLs Controlling Fruit Nutritional Quality
An Eggplant Recombinant Inbred Population Allows the Discovery of Metabolic QTLs Controlling Fruit Nutritional Quality. Maria Sulli, et al. Front Plant Sci. 2021;12:638195. PMC8166230, F5

Biosynthetic pathway of polyamine conjugates. Levels of detectable metabolites are expressed as fold/ISTD (Internal Standard: formononetin) in parental lines “67/3” (male) and “305E40” (female) and the F1 progeny. Metabolites marked in red were identified by the untargeted analysis.
